Relations of Homo sapiens ERVV-1 in Comparative Toxicogenomics Database, through Pathway Commons

ERVV-1 is affected by cadmium atom [PMID 35301059]; ethylparaben [PMID 37690743].